Synthesis and metabolism of PUFAs
Roles of polyunsaturated fatty acids, from mediators to membranes. Takeshi Harayama, et al. J Lipid Res. 2020 Aug;61(8):1150-1160. PMC7397749, F1

Synthesis and metabolism of PUFAs. A: PUFA conversion from the essential fatty acids, LA and α-linolenic acid (ALA), by the indicated enzymes. FADS2 is proposed to desaturate other positions as well (), which is not depicted here. “XX:Yω-Z” illustrates a PUFA with XX carbons, Y double bonds, and the first double bond at the Zth carbon from the methyl end. Note the absence of inter-conversion between ω-6 and ω-3 PUFAs. B: Synthesis of GPLs from glycerol 3-phosphate (G3P), and generation of lipid mediators thereof. Arrows with numbers illustrate steps where free fatty acids (FFAs) are generated (arrow 1, PLA2; arrow 2, TAG lipase; and arrow 3, MAG lipase), which can be further used to generate PUFA-derivatives. For simplicity, acyl-chain remodeling (Lands’ cycle) is illustrated only for PC and PI, but the pathway is functional for other GPLs as well. The LPLATs important for PUFA incorporation are illustrated. Although the presence of a LPAAT important for LA accumulation is suggested (), the responsible gene is unknown (indicated as “x” here). Cofactors and byproducts of enzymatic reactions are omitted. AGPAT3 and MBOAT7 are also termed LPAAT3 and LPIAT1, respectively. CDP-DAG, cytidine diphosphate-diacylglycerol; CL, cardiolipin; DAG, diacylglycerol; LPA, lysoPA; MAG, monoacylglycerol; NAE, N-acylethanolamine; NAPE, N-acyl PE; PI(4,5)P2, PI 4,5-bisphosphate; PI4P, PI 4-phosphate; SAG, stearoyl-arachidonoyl glycerol; TAG, triacylglycerol.

Possible Homo sapiens genes, matched automatically to the figure's text: LPA, FADS2, ELOVL5, SAG, LPCAT3, FADS1, MAG, MBOAT7, ELOVL2, PC
Possible Mus musculus genes, matched automatically to the figure's text: Fads2, Ps, Elovl5, Sag, Lpcat3, Fads1, Mag, Mboat7, Elovl2, El5, Tag, act, pc, pl
